Pathway: lipoprotein biosynthesis (signal peptide cleavage)
Organism: Escherichia coli (strain K12 / MC4100 / BW2952)

Class: Protein modification

Member: Lipoprotein signal peptidase, gene lspA (BWG_0025), UniProt C4ZPV3, EC 3.4.23.36
  Release of signal peptides from bacterial membrane prolipoproteins. Hydrolyzes -Xaa-Yaa-Zaa-|-(S,diacylglyceryl)Cys-, in which Xaa is hydrophobic (preferably Leu), and Yaa (Ala or Ser) and Zaa (Gly or Ala) have small, neutral side chains.
  Location: Cell inner membrane; Multi-pass membrane protein
  Function: This protein specifically catalyzes the removal of signal peptides from prolipoproteins.
  Evidence for the pathway: by sequence model
